ITIH6 (Homo sapiens): relations recorded in Comparative Toxicogenomics Database
This database curates links between chemicals and genes. Its gene-to-gene pairs are inferred by rule, often only because both genes are linked to the same chemical, so the cited papers may not show a direct effect.

ITIH6 is affected by CGP 52608 [PMID 28238834]; Resveratrol [PMID 23557933]; benzo[a]pyrene [PMID 27901495]; bisphenol A [PMID 31601247]; iron dichloride [PMID 35984750].
ITIH6 is in a complex with RORA.